Ortholog: 6-pyruvoyltetrahydropterin/6-carboxytetrahydropterin synthase
KEGG ortholog K01737
Symbol: queD, ptpS, PTS
EC: 4.2.3.12, 4.1.2.50

Reactions catalysed:
- 7,8-Dihydroneopterin 3'-triphosphate <=> 6-Pyruvoyltetrahydropterin + Triphosphate (R04286)
- 7,8-Dihydroneopterin 3'-triphosphate + H2O <=> 6-Carboxy-5,6,7,8-tetrahydropterin + Acetaldehyde + Triphosphate (R09959)

Pathways:
- Folate biosynthesis (map00790)
- Metabolic pathways (map01100)
- Biosynthesis of cofactors (map01240)
- map04900 (map04900)

Modules:
- Tetrahydrobiopterin biosynthesis, GTP => BH4 (M00842)
- L-threo-Tetrahydrobiopterin biosynthesis, GTP => L-threo-BH4 (M00843)
- PreQ1 biosynthesis, GTP => 7-Aminomethyl-7-deazaguanine (M00988)

Diseases:
- Phenylketonuria (H00167)

Functional classification:
- KEGG Orthology (KO) > Brite Hierarchies > Protein families: genetic information processing > Transfer RNA biogenesis
- Enzymes > 4. Lyases > 4.1  Carbon-carbon lyases > 4.1.2  Aldehyde-lyases > 4.1.2.50  6-carboxytetrahydropterin synthase
- Enzymes > 4. Lyases > 4.2  Carbon-oxygen lyases > 4.2.3  Acting on phosphates > 4.2.3.12  6-pyruvoyltetrahydropterin synthase
- Transfer RNA biogenesis > Prokaryotic type > tRNA modification factors > Other tRNA modification factors

Genes in model organisms:
- Homo sapiens (human): PTS
- Mus musculus (house mouse): Pts
- Drosophila melanogaster (fruit fly): pr
- Caenorhabditis elegans (nematode): ptps-1
- Escherichia coli K-12 MG1655: queD
- Bacillus subtilis subsp. subtilis 168: queD
- Rattus norvegicus (rat): Pts
- Danio rerio (zebrafish): pts
- Pseudomonas aeruginosa PAO1: PA2666
- Synechocystis sp. PCC 6803: slr0078

Cross-references:
- COG: COG0720
- GO: 0003874 0070497

References:
- Lee SW et al. Identification of the genes encoding enzymes involved in the early biosynthetic pathway of pteridines in Synechocystis sp. PCC 6803. FEMS Microbiol Lett 176:169-76 (1999) doi:10.1111/j.1574-6968.1999.tb13658.x
- McCarty RM et al. The deazapurine biosynthetic pathway revealed: in vitro enzymatic synthesis of PreQ(0) from guanosine 5'-triphosphate in four steps. Biochemistry 48:3847-52 (2009) doi:10.1021/bi900400e
